Type: peptide, approved drug

Targets:
GnRH1 receptor [GNRHR] (antagonist, selective; pKi 9.3-10.0; human; PMID 17095587, 9300077, 7649152)
GnRH1 receptor [GNRHR] (antagonist; pIC50 8.7; human; PMID 11861490)

Ligand: cetrorelix